Liuwei Dihuang Decoction
Mus musculus, Comparative Toxicogenomics Database, MeSH C042579

Liuwei Dihuang Decoction results in increased expression of protein:
- Amfr (PMID 22313999)
